MNXR199508: reaction in the MetaNetX namespace

Reaction: S-adenosyl-L-homocysteine (MNXM1102167) + 3 CO2 (MNXM13) + 3-methylorsellinoyl-[pks] (MNXM1562634) + 4 CoA (MNXM727276) + H2O (WATER) = acetyl-CoA (MNXM1104266) + 3 malonyl-CoA (MNXM1106093) + S-adenosyl-L-methionine (MNXM1363767) + 2 H(+) (MNXM1) + a holo acp domain within a [polyketide synthase] (MNXM3339)
Mass and charge balanced.
Compounds:
- S-adenosyl-L-homocysteine (MNXM1102167; chebi:57856), C14H20N6O5S, charge 0, SMILES NC1=NC=NC2=C1N=CN2[C@@H]1O[C@H](CSCC[C@H]([NH3+])C(=O)[O-])[C@@H](O)[C@H]1O
- CO2 (MNXM13; chebi:16526), CO2, charge 0, SMILES O=C=O
- 3-methylorsellinoyl-[pks] (MNXM1562634; metacycM:3-methylorsellinoyl-PKS), C23H33N3O11PS*2, charge -1, SMILES [*]N[C@@H](COP(=O)([O-])OCC(C)(C)[C@@H](O)C(=O)NCCC(=O)NCCSC(=O)C1=C(O)C(C)=C(O)C=C1C)C([*])=O
- CoA (MNXM727276; chebi:57287), C21H32N7O16P3S, charge -4, SMILES CC(C)(COP(=O)([O-])OP(=O)([O-])OC[C@H]1O[C@@H](N2C=NC3=C2N=CN=C3N)[C@H](O)[C@@H]1OP(=O)([O-])[O-])[C@@H](O)C(=O)NCCC(=O)NCCS
- H2O (WATER; mnx:WATER), H2O, charge 0, SMILES [H]O[H]
- acetyl-CoA (MNXM1104266; chebi:57288), C23H34N7O17P3S, charge -4, SMILES CC(=O)SCCNC(=O)CCNC(=O)[C@H](O)C(C)(C)COP(=O)([O-])OP(=O)([O-])OC[C@H]1O[C@@H](N2C=NC3=C2N=CN=C3N)[C@H](O)[C@@H]1OP(=O)([O-])[O-]
- malonyl-CoA (MNXM1106093; chebi:57384), C24H33N7O19P3S, charge -5, SMILES CC(C)(COP(=O)([O-])OP(=O)([O-])OC[C@H]1O[C@@H](N2C=NC3=C2N=CN=C3N)[C@H](O)[C@@H]1OP(=O)([O-])[O-])[C@@H](O)C(=O)NCCC(=O)NCCSC(=O)CC(=O)[O-]
- S-adenosyl-L-methionine (MNXM1363767; chebi:59789), C15H23N6O5S, charge 1, SMILES C[S+](CC[C@H]([NH3+])C(=O)[O-])C[C@H]1O[C@@H](N2C=NC3=C2N=CN=C3N)[C@H](O)[C@@H]1O
- H(+) (MNXM1; mnx:PROTON), H, charge 1, SMILES [H+]
- a holo acp domain within a [polyketide synthase] (MNXM3339; metacycM:Polyketide-ACP-Proteins), C14H25N3O8PS*2, charge -1, SMILES [*]N[C@@H](COP(=O)([O-])OCC(C)(C)[C@@H](O)C(=O)NCCC(=O)NCCS)C([*])=O

The same reaction in each source database:
- MetaCyc RXN-22756: acetyl-CoA + 3 malonyl-CoA + S-adenosyl-L-methionine + a holo acp domain within a [polyketide synthase] + 2 H+ => 3-methylorsellinoyl-[pks] + 4 coenzyme A + S-adenosyl-L-homocysteine + 3 CO2 + H2O
